Automatic matches of the figure's words to Homo sapiens gene names (unchecked): PPIF, PRKACA, PLN, SLC8A1, MCU, VDAC1, HTR7, GNAS, ADCY1, STIM1, TNNC1, ORAI1, ATP2A1, MYLK, PHKG1, CHRNA7, CALM1, CAMK2G, NOS2, RYR1, PLCD1, ITPR1, PLCG1, CD38, SPHK1

Caption: Example of the allosteric network ‘Calcium signaling pathway’.
Paper: ASD v3.0: unraveling allosteric regulation with structural mechanisms and biological networks. Qiancheng Shen, et al. Nucleic Acids Res. 2016 Jan 4;44(Database issue):D527-D535. PMC4702938, F3
Pathway figure: Example of the allosteric network ‘Calcium signaling pathway’
